Relations of Homo sapiens MRPL27 in Comparative Toxicogenomics Database, through Pathway Commons
This database curates links between chemicals and genes. Its gene-to-gene pairs are inferred by rule, often only because both genes are linked to the same chemical, so the cited papers may not show a direct effect.

MRPL27 has its expression controlled by INS [PMID 28628672].
MRPL27 has its state changed by AQP7 [PMID 11972053, 32406909]; AQP9 [PMID 11972053, 19341753, 32406909]; AS3MT [PMID 28537708, 32406909]; CTSL [PMID 23968587, 32406909]; GSTO1 [PMID 16930657, 32406909]; PNP [PMID 12928150, 19248796, 32406909]; SLCO1B1 [PMID 16479312, 32406909].
MRPL27 is affected by 17beta-estradiol [PMID 21453500]; 3-isobutyl-1-methyl-7H-xanthine [PMID 28628672]; CGP 52608 [PMID 28238834]; aflatoxin B1 [PMID 27153756]; arsenite(3-) [PMID 32406909]; benzo[a]pyrene [PMID 21632981]; bisphenol A [PMID 28628672]; copper(II) sulfate [PMID 19549813]; crocidolite asbestos [PMID 29523930]; dexamethasone [PMID 28628672]; dicrotophos [PMID 28302478]; indometacin [PMID 28628672]; paracetamol [PMID 17562736, 25704631, 29067470, 33387578]; progesterone [PMID 18037150, 21453500]; ribonucleotide; sodium arsenite [PMID 29361514, 34032870].
MRPL27 is in a complex with G3BP1; RORA.